A biochemical reaction

Equation
(+)-cis,cis-Nepetalactol + NAD+ <=> (+)-cis,cis-Nepetalactone + NADH + H+

Compounds
* NAD+ (C00003, C21H28N7O14P2)
* NADH (C00004, C21H29N7O14P2)
* H+ (C00080, H)
* (+)-cis,cis-Nepetalactol (C22200, C10H16O2)
* (+)-cis,cis-Nepetalactone (C22201, C10H14O2)

Substrate-product pairs
* (+)-cis,cis-Nepetalactol / (+)-cis,cis-Nepetalactone (RC00066)

This reaction is nepetalactol:NAD+ 1-oxidoreductase.
KEGG reaction R12483

Enzymes
* nepetalactol dehydrogenase (EC 1.1.1.419)
